Protein: VHL (von Hippel-Lindau tumor suppressor)
Species: Homo sapiens
Database: PhosphoSitePlus regulatory sites
Protein type: Tumor suppressor; UBIQUITIN LIGASE; Ubiquitin ligase
UniProt: P40337

Modified sites with a known effect (9):
- S33 phosphorylation: EEDGGEEsGAEESGP | function: protein degradation | process: transcription, altered | note: VHL clevaage and subsequent degradation; regulates p53 activity and degradation of HIF1A | PMID 20637892; 26973240
- S38 phosphorylation: EESGAEEsGPEESGP | function: protein degradation | process: transcription, altered | note: VHL clevaage and subsequent degradation; regulates p53 activity and degradation of HIF1A | PMID 20637892; 26973240
- S43 phosphorylation: EESGPEEsGPEELGA | function: protein degradation | process: transcription, altered | note: VHL clevaage and subsequent degradation; regulates p53 activity and degradation of HIF1A | PMID 20637892; 26973240
- S68 phosphorylation: PVLRSVNsREPSQVI | domain VHL | function: molecular association, regulation | process: cytoskeletal reorganization | protein binding: HIF2A (disrupted) | note: destabilizes microtubules | PMID 16847331
- S72 phosphorylation: SVNSREPsQVIFCNR | domain VHL | function: molecular association, regulation | process: cell cycle regulation; carcinogenesis, induced; cytoskeletal reorganization | protein binding: HIF2A (disrupted) | PMID 16847331; 23785518
- S80 phosphorylation: QVIFCNRsPRVVLPV | domain VHL | function: protein degradation; molecular association, regulation; ubiquitination | process: carcinogenesis, induced; cell motility, induced; cell growth, induced | protein binding: PIN1 (induced) | PMID 36813923
- S111 phosphorylation: GTGRRIHsYRGHLWL | domain VHL | function: molecular association, regulation | process: cell cycle regulation; carcinogenesis, inhibited; apoptosis, induced; transcription, induced | protein binding: Tip60 (induced); p300 (induced) | note: positive regulator of p53;  initiates transcription on p53 target gene promoters in response to DNA damage;  tumor suppresor;  required for p53-dependent cell cycle arrest and apoptosis | PMID 22071692
- S168 phosphorylation: RCLQVVRsLVKPENY | domain VHL_C | function: protein degradation | process: cytoskeletal reorganization | note: proteasomal degradation and ciliary destabilization | PMID 23255108
- K171 sumoylation: QVVRSLVkPENYRRL | domain VHL_C | function: sumoylation; protein stabilization; molecular association, regulation; intracellular localization | process: cell cycle regulation; carcinogenesis, induced; carcinogenesis, inhibited; cell motility, induced; cell growth, induced; transcription, induced; transcription, inhibited | protein binding: VHL (induced); Alix (induced); VAMP8 (induced); TCEB1 (disrupted) | PMID 20300531; 21652636
